EC 2.3.1.B10: 2-amino-4-ketopentanoate thiolase (BRENDA)
Reaction: acetyl-CoA + D-alanine = CoA + 2-Amino-4-oxopentanoate
Class: Transferases > Acyltransferases > Transferring groups other than aminoacyl groups
Synonyms: AKP thiolase, AKP-thiolase, AKPT